Polypeptide: predicted glucosyltransferase (Putative sucrose phosphorylase, ycjM, UniProt P76041)

Organism: Escherichia coli K-12
EC: 2.4.1.7

Reactions catalysed
Uridine diphosphate glucose + D-Fructose <=> Sucrose + Phosphate
D-Fructose + α-D-glucose-1-phosphate <=> Phosphate + Sucrose

Function
Involved in catalytic activity. Sucrose + phosphate = D-fructose + alpha-D- glucose 1-phosphate.